Pathway figure: Hedgehog pathway activation in cancer
Paper: Targeting the Oncoprotein Smoothened by Small Molecules: Focus on Novel Acylguanidine Derivatives as Potent Smoothened Inhibitors. Silvia Pietrobono, et al. Cells. 2018 Dec;7(12):272. PMC6316656, F2
Possible Homo sapiens genes, matched automatically to the figure's text: PTCH1, SMO, SUFU, IL6

Caption: Mechanisms of Hedgehog pathway activation in cancer. Ligand-independent activation is due to inactivating mutations in the negative regulators PTCH1 or SUFU, activating mutations in SMO, or amplification of GLI activators. Ligand-dependent activation occurs through autocrine, paracrine, or inverse paracrine mechanisms (see text for details). In the autocrine mechanism, tumor cells secrete and respond to HH ligands; in the paracrine pattern tumor cells produce HH ligands, which activate HH pathway in stroma cells; in the reverse-paracrine mechanism stroma cells produce HH ligands, which activate HH pathway in tumor cells. PTCH1, Patched 1; SMO, Smoothened; SUFU, Suppressor of Fused; HH, hedgehog ligand; GLIA, GLI activators; IL6, Interleukin-6; IGF, Insulin Growth Factor; VEGF, Vascular Endothelial Growth Factor; Wnt, Wingless/Integrated.
